NXNL2: innate immunity interactions
Curated in InnateDB. Organism: Homo sapiens.

- FLII interacts with NXNL2 (physical association). anti tag coimmunoprecipitation, fibroblast, kidney, PMID 20400501